ModelSEED biochemistry: EC 1.2.1 (part 4 of 7)

758 reactions.

aldehyde dehydrogenase [NAD(P)+] (rxn36482): H2O + NAD + (E)-2-penten-1-al => NADH + Valerate. EC 1.2.1.5; dG'0 -10.6 +/- 0.5 kcal/mol (eQuilibrator); MetaCyc ALDEHYDE-DEHYDROGENASE-NADORNOP+-RXN; also called ALDH; aldehyde:NAD(P)+ oxidoreductase; not balanced as written (CI:-2)
aldehyde dehydrogenase [NAD(P)+] (rxn36483): NADPH + 2-hydroxypentadecanoate => H2O + NADP + 7 H+ + artemisinate. EC 1.2.1.5; MetaCyc ALDEHYDE-DEHYDROGENASE-NADORNOP+-RXN; also called ALDH; aldehyde:NAD(P)+ oxidoreductase; not balanced as written (CI:-8)
aldehyde dehydrogenase [NAD(P)+] (rxn36484): NADH + 2-hydroxypentadecanoate => H2O + NAD + 7 H+ + artemisinate. EC 1.2.1.5; MetaCyc ALDEHYDE-DEHYDROGENASE-NADORNOP+-RXN; also called ALDH; aldehyde:NAD(P)+ oxidoreductase; not balanced as written (CI:-8)
aldehyde dehydrogenase [NAD(P)+] (rxn36485): H2O + NADP + 4 H+ + (2E,4E,6E)-4-methylocta-2,4,6-trienedial => NADPH + 9-Oxononanoic acid. EC 1.2.1.5; MetaCyc ALDEHYDE-DEHYDROGENASE-NADORNOP+-RXN; also called ALDH; aldehyde:NAD(P)+ oxidoreductase; not balanced as written (CI:-6)
aldehyde dehydrogenase [NAD(P)+] (rxn36486): H2O + NAD + 4 H+ + (2E,4E,6E)-4-methylocta-2,4,6-trienedial => NADH + 9-Oxononanoic acid. EC 1.2.1.5; MetaCyc ALDEHYDE-DEHYDROGENASE-NADORNOP+-RXN; also called ALDH; aldehyde:NAD(P)+ oxidoreductase; not balanced as written (CI:-6)
aldehyde dehydrogenase [NAD(P)+] (rxn36487): H2O + NADP + (15Z)-tetracos-15-enal => NADPH + 2 H+ + Nervonic acid. EC 1.2.1.5; dG'0 -8.6 +/- 0.4 kcal/mol (eQuilibrator); MetaCyc ALDEHYDE-DEHYDROGENASE-NADORNOP+-RXN; also called ALDH; aldehyde:NAD(P)+ oxidoreductase
aldehyde dehydrogenase [NAD(P)+] (rxn36488): H2O + NAD + (15Z)-tetracos-15-enal => NADH + 2 H+ + Nervonic acid. EC 1.2.1.5; dG'0 -8.6 +/- 0.4 kcal/mol (eQuilibrator); MetaCyc ALDEHYDE-DEHYDROGENASE-NADORNOP+-RXN; also called ALDH; aldehyde:NAD(P)+ oxidoreductase
aldehyde dehydrogenase [NAD(P)+] (rxn36489): H2O + NADP + (15Z)-tetracos-15-enal => NADPH + tetracosanoate. EC 1.2.1.5; dG'0 -10.6 +/- 0.5 kcal/mol (eQuilibrator); MetaCyc ALDEHYDE-DEHYDROGENASE-NADORNOP+-RXN; also called ALDH; aldehyde:NAD(P)+ oxidoreductase; not balanced as written (CI:-2)
aldehyde dehydrogenase [NAD(P)+] (rxn36490): H2O + NAD + (15Z)-tetracos-15-enal => NADH + tetracosanoate. EC 1.2.1.5; dG'0 -10.6 +/- 0.5 kcal/mol (eQuilibrator); MetaCyc ALDEHYDE-DEHYDROGENASE-NADORNOP+-RXN; also called ALDH; aldehyde:NAD(P)+ oxidoreductase; not balanced as written (CI:-2)
aldehyde dehydrogenase [NAD(P)+] (rxn36491): H2O + NADP + tetracosanal <=> NADPH + 4 H+ + Nervonic acid. EC 1.2.1.5; MetaCyc ALDEHYDE-DEHYDROGENASE-NADORNOP+-RXN; also called ALDH; aldehyde:NAD(P)+ oxidoreductase; not balanced as written (CI:2)
aldehyde dehydrogenase [NAD(P)+] (rxn36492): H2O + NAD + tetracosanal <=> NADH + 4 H+ + Nervonic acid. EC 1.2.1.5; MetaCyc ALDEHYDE-DEHYDROGENASE-NADORNOP+-RXN; also called ALDH; aldehyde:NAD(P)+ oxidoreductase; not balanced as written (CI:2)
aldehyde dehydrogenase [NAD(P)+] (rxn36493): H2O + NADP + docosanal <=> NADPH + 4 H+ + Erucic acid. EC 1.2.1.5; MetaCyc ALDEHYDE-DEHYDROGENASE-NADORNOP+-RXN; also called ALDH; aldehyde:NAD(P)+ oxidoreductase; not balanced as written (CI:2)
aldehyde dehydrogenase [NAD(P)+] (rxn36494): H2O + NAD + docosanal <=> NADH + 4 H+ + Erucic acid. EC 1.2.1.5; MetaCyc ALDEHYDE-DEHYDROGENASE-NADORNOP+-RXN; also called ALDH; aldehyde:NAD(P)+ oxidoreductase; not balanced as written (CI:2)
aldehyde dehydrogenase [NAD(P)+] (rxn36495): H2O + NADP + 1-Octanal => NADPH + 2 H+ + octanoate. EC 1.2.1.5; dG'0 -8.7 +/- 0.6 kcal/mol (eQuilibrator); MetaCyc ALDEHYDE-DEHYDROGENASE-NADORNOP+-RXN; Rhea 59904, 59905, 59906, 59907; also called ALDH; aldehyde:NAD(P)+ oxidoreductase
aldehyde dehydrogenase [NAD(P)+] (rxn36496): NADPH + octanoate => H2O + NADP + 6 H+ + alpha-Tolualdehyde. EC 1.2.1.5; MetaCyc ALDEHYDE-DEHYDROGENASE-NADORNOP+-RXN; also called ALDH; aldehyde:NAD(P)+ oxidoreductase; not balanced as written (CI:-8)
aldehyde dehydrogenase [NAD(P)+] (rxn36498): H2O + NADP + D-Lactaldehyde => NADPH + 2 H+ + D-Lactate. EC 1.2.1.5; dG'0 -8.4 +/- 0.7 kcal/mol (eQuilibrator); MetaCyc ALDEHYDE-DEHYDROGENASE-NADORNOP+-RXN; also called ALDH; aldehyde:NAD(P)+ oxidoreductase
aldehyde dehydrogenase [NAD(P)+] (rxn36499): H2O + NADP + D-Lactaldehyde => NADPH + 2 H+ + L-Lactate. EC 1.2.1.5; dG'0 -9.1 +/- 0.5 kcal/mol (eQuilibrator); MetaCyc ALDEHYDE-DEHYDROGENASE-NADORNOP+-RXN; also called ALDH; aldehyde:NAD(P)+ oxidoreductase
aldehyde dehydrogenase [NAD(P)+] (rxn36500): H2O + NAD + D-Lactaldehyde => NADH + 2 H+ + L-Lactate. EC 1.2.1.5; dG'0 -9.1 +/- 0.5 kcal/mol (eQuilibrator); MetaCyc ALDEHYDE-DEHYDROGENASE-NADORNOP+-RXN; also called ALDH; aldehyde:NAD(P)+ oxidoreductase
aldehyde dehydrogenase [NAD(P)+] (rxn36501): H2O + NADP + D-Lactaldehyde => NADPH + Pyruvate + 4 H+. EC 1.2.1.5; dG'0 -14.9 +/- 0.8 kcal/mol (eQuilibrator); MetaCyc ALDEHYDE-DEHYDROGENASE-NADORNOP+-RXN; also called ALDH; aldehyde:NAD(P)+ oxidoreductase; not balanced as written (CI:2)
aldehyde dehydrogenase [NAD(P)+] (rxn36502): H2O + NAD + D-Lactaldehyde => NADH + Pyruvate + 4 H+. EC 1.2.1.5; dG'0 -14.9 +/- 0.8 kcal/mol (eQuilibrator); MetaCyc ALDEHYDE-DEHYDROGENASE-NADORNOP+-RXN; also called ALDH; aldehyde:NAD(P)+ oxidoreductase; not balanced as written (CI:2)
aldehyde dehydrogenase [NAD(P)+] (rxn36503): H2O + NADP + (S)-(-)-Citronellal => NADPH + Decanoate. EC 1.2.1.5; MetaCyc ALDEHYDE-DEHYDROGENASE-NADORNOP+-RXN; also called ALDH; aldehyde:NAD(P)+ oxidoreductase; not balanced as written (CI:-2)
aldehyde dehydrogenase [NAD(P)+] (rxn36504): H2O + NAD + (S)-(-)-Citronellal => NADH + Decanoate. EC 1.2.1.5; MetaCyc ALDEHYDE-DEHYDROGENASE-NADORNOP+-RXN; also called ALDH; aldehyde:NAD(P)+ oxidoreductase; not balanced as written (CI:-2)
aldehyde dehydrogenase [NAD(P)+] (rxn36505): H2O + NADP + Decanal => NADPH + 2 H+ + Decanoate. EC 1.2.1.5; dG'0 -8.6 +/- 0.4 kcal/mol (eQuilibrator); MetaCyc ALDEHYDE-DEHYDROGENASE-NADORNOP+-RXN; also called ALDH; aldehyde:NAD(P)+ oxidoreductase
aldehyde dehydrogenase [NAD(P)+] (rxn36506): H2O + NADP + 2 H+ + Geranial => NADPH + Decanoate. EC 1.2.1.5; MetaCyc ALDEHYDE-DEHYDROGENASE-NADORNOP+-RXN; also called ALDH; aldehyde:NAD(P)+ oxidoreductase; not balanced as written (CI:-4)
aldehyde dehydrogenase [NAD(P)+] (rxn36507): H2O + NAD + 2 H+ + Geranial => NADH + Decanoate. EC 1.2.1.5; MetaCyc ALDEHYDE-DEHYDROGENASE-NADORNOP+-RXN; also called ALDH; aldehyde:NAD(P)+ oxidoreductase; not balanced as written (CI:-4)
aldehyde dehydrogenase [NAD(P)+] (rxn36508): NADPH + 2S-Hydroxytetradecanoate => H2O + NADP + 10 H+ + 4,9-dimethyldodeca-2,4,6,8,10-pentaene-1,12-dial. EC 1.2.1.5; MetaCyc ALDEHYDE-DEHYDROGENASE-NADORNOP+-RXN; also called ALDH; aldehyde:NAD(P)+ oxidoreductase; not balanced as written (CI:-12)
aldehyde dehydrogenase [NAD(P)+] (rxn36509): NADH + 2S-Hydroxytetradecanoate => H2O + NAD + 10 H+ + 4,9-dimethyldodeca-2,4,6,8,10-pentaene-1,12-dial. EC 1.2.1.5; MetaCyc ALDEHYDE-DEHYDROGENASE-NADORNOP+-RXN; also called ALDH; aldehyde:NAD(P)+ oxidoreductase; not balanced as written (CI:-12)
aldehyde dehydrogenase [NAD(P)+] (rxn36510): NADPH + Pentadecylic acid => H2O + NADP + 6 H+ + artemisinic aldehyde. EC 1.2.1.5; MetaCyc ALDEHYDE-DEHYDROGENASE-NADORNOP+-RXN; also called ALDH; aldehyde:NAD(P)+ oxidoreductase; not balanced as written (CI:-8)
aldehyde dehydrogenase [NAD(P)+] (rxn36511): NADH + Pentadecylic acid => H2O + NAD + 6 H+ + artemisinic aldehyde. EC 1.2.1.5; MetaCyc ALDEHYDE-DEHYDROGENASE-NADORNOP+-RXN; also called ALDH; aldehyde:NAD(P)+ oxidoreductase; not balanced as written (CI:-8)
aldehyde dehydrogenase [NAD(P)+] (rxn36512): NADPH + Pentadecylic acid => H2O + NADP + 4 H+ + (11R)-dihydroartemisinic aldehyde. EC 1.2.1.5; MetaCyc ALDEHYDE-DEHYDROGENASE-NADORNOP+-RXN; also called ALDH; aldehyde:NAD(P)+ oxidoreductase; not balanced as written (CI:-6)
aldehyde dehydrogenase [NAD(P)+] (rxn36513): NADH + Pentadecylic acid => H2O + NAD + 4 H+ + (11R)-dihydroartemisinic aldehyde. EC 1.2.1.5; MetaCyc ALDEHYDE-DEHYDROGENASE-NADORNOP+-RXN; also called ALDH; aldehyde:NAD(P)+ oxidoreductase; not balanced as written (CI:-6)
aldehyde dehydrogenase [NAD(P)+] (rxn36514): H2O + NADP + Heptanal => NADPH + 2 H+ + HPA. EC 1.2.1.5; dG'0 -8.6 +/- 0.4 kcal/mol (eQuilibrator); MetaCyc ALDEHYDE-DEHYDROGENASE-NADORNOP+-RXN; also called ALDH; aldehyde:NAD(P)+ oxidoreductase
aldehyde dehydrogenase [NAD(P)+] (rxn36515): H2O + NADP + hexacosanal => NADPH + 2 H+ + hexacosanoate. EC 1.2.1.5; dG'0 -8.6 +/- 0.4 kcal/mol (eQuilibrator); MetaCyc ALDEHYDE-DEHYDROGENASE-NADORNOP+-RXN; also called ALDH; aldehyde:NAD(P)+ oxidoreductase
aldehyde dehydrogenase [NAD(P)+] (rxn36516): H2O + NADP + 20-hexacosenal => NADPH + hexacosanoate. EC 1.2.1.5; dG'0 -10.6 +/- 0.5 kcal/mol (eQuilibrator); MetaCyc ALDEHYDE-DEHYDROGENASE-NADORNOP+-RXN; also called ALDH; aldehyde:NAD(P)+ oxidoreductase; not balanced as written (CI:-2)
aldehyde dehydrogenase [NAD(P)+] (rxn36517): H2O + NAD + 20-hexacosenal => NADH + hexacosanoate. EC 1.2.1.5; dG'0 -10.6 +/- 0.5 kcal/mol (eQuilibrator); MetaCyc ALDEHYDE-DEHYDROGENASE-NADORNOP+-RXN; also called ALDH; aldehyde:NAD(P)+ oxidoreductase; not balanced as written (CI:-2)
aldehyde dehydrogenase [NAD(P)+] (rxn36518): H2O + NADP + 5-hexacosenal => NADPH + hexacosanoate. EC 1.2.1.5; dG'0 -10.6 +/- 0.5 kcal/mol (eQuilibrator); MetaCyc ALDEHYDE-DEHYDROGENASE-NADORNOP+-RXN; also called ALDH; aldehyde:NAD(P)+ oxidoreductase; not balanced as written (CI:-2)
aldehyde dehydrogenase [NAD(P)+] (rxn36519): H2O + NAD + 5-hexacosenal => NADH + hexacosanoate. EC 1.2.1.5; dG'0 -10.6 +/- 0.5 kcal/mol (eQuilibrator); MetaCyc ALDEHYDE-DEHYDROGENASE-NADORNOP+-RXN; also called ALDH; aldehyde:NAD(P)+ oxidoreductase; not balanced as written (CI:-2)
aldehyde dehydrogenase [NAD(P)+] (rxn36520): H2O + NADP + 2 H+ + 17,20-hexacosadienal => NADPH + hexacosanoate. EC 1.2.1.5; MetaCyc ALDEHYDE-DEHYDROGENASE-NADORNOP+-RXN; also called ALDH; aldehyde:NAD(P)+ oxidoreductase; not balanced as written (CI:-4)
aldehyde dehydrogenase [NAD(P)+] (rxn36521): H2O + NAD + 2 H+ + 17,20-hexacosadienal => NADH + hexacosanoate. EC 1.2.1.5; MetaCyc ALDEHYDE-DEHYDROGENASE-NADORNOP+-RXN; also called ALDH; aldehyde:NAD(P)+ oxidoreductase; not balanced as written (CI:-4)
aldehyde dehydrogenase [NAD(P)+] (rxn36522): H2O + NADP + octacosanal => NADPH + 2 H+ + montanate. EC 1.2.1.5; dG'0 -8.6 +/- 0.4 kcal/mol (eQuilibrator); MetaCyc ALDEHYDE-DEHYDROGENASE-NADORNOP+-RXN; also called ALDH; aldehyde:NAD(P)+ oxidoreductase
aldehyde dehydrogenase [NAD(P)+] (rxn36523): H2O + NADP + 5-octacosenal => NADPH + montanate. EC 1.2.1.5; dG'0 -10.6 +/- 0.5 kcal/mol (eQuilibrator); MetaCyc ALDEHYDE-DEHYDROGENASE-NADORNOP+-RXN; also called ALDH; aldehyde:NAD(P)+ oxidoreductase; not balanced as written (CI:-2)
aldehyde dehydrogenase [NAD(P)+] (rxn36524): H2O + NAD + 5-octacosenal => NADH + montanate. EC 1.2.1.5; dG'0 -10.6 +/- 0.5 kcal/mol (eQuilibrator); MetaCyc ALDEHYDE-DEHYDROGENASE-NADORNOP+-RXN; also called ALDH; aldehyde:NAD(P)+ oxidoreductase; not balanced as written (CI:-2)
aldehyde dehydrogenase [NAD(P)+] (rxn36525): H2O + NADP + 19-octacosenal => NADPH + montanate. EC 1.2.1.5; dG'0 -10.6 +/- 0.5 kcal/mol (eQuilibrator); MetaCyc ALDEHYDE-DEHYDROGENASE-NADORNOP+-RXN; also called ALDH; aldehyde:NAD(P)+ oxidoreductase; not balanced as written (CI:-2)
aldehyde dehydrogenase [NAD(P)+] (rxn36526): H2O + NAD + 19-octacosenal => NADH + montanate. EC 1.2.1.5; dG'0 -10.6 +/- 0.5 kcal/mol (eQuilibrator); MetaCyc ALDEHYDE-DEHYDROGENASE-NADORNOP+-RXN; also called ALDH; aldehyde:NAD(P)+ oxidoreductase; not balanced as written (CI:-2)
aldehyde dehydrogenase [NAD(P)+] (rxn36527): H2O + NADP + 2 H+ + 19,22-octacosadienal => NADPH + montanate. EC 1.2.1.5; MetaCyc ALDEHYDE-DEHYDROGENASE-NADORNOP+-RXN; also called ALDH; aldehyde:NAD(P)+ oxidoreductase; not balanced as written (CI:-4)
aldehyde dehydrogenase [NAD(P)+] (rxn36528): H2O + NAD + 2 H+ + 19,22-octacosadienal => NADH + montanate. EC 1.2.1.5; MetaCyc ALDEHYDE-DEHYDROGENASE-NADORNOP+-RXN; also called ALDH; aldehyde:NAD(P)+ oxidoreductase; not balanced as written (CI:-4)
aldehyde dehydrogenase [NAD(P)+] (rxn36529): H2O + NADP + 2 H+ + 16,19-octacosadienal => NADPH + montanate. EC 1.2.1.5; MetaCyc ALDEHYDE-DEHYDROGENASE-NADORNOP+-RXN; also called ALDH; aldehyde:NAD(P)+ oxidoreductase; not balanced as written (CI:-4)
aldehyde dehydrogenase [NAD(P)+] (rxn36530): H2O + NAD + 2 H+ + 16,19-octacosadienal => NADH + montanate. EC 1.2.1.5; MetaCyc ALDEHYDE-DEHYDROGENASE-NADORNOP+-RXN; also called ALDH; aldehyde:NAD(P)+ oxidoreductase; not balanced as written (CI:-4)
aldehyde dehydrogenase [NAD(P)+] (rxn36531): H2O + NADP + tetradecanal => NADPH + 2 H+ + Myristic acid. EC 1.2.1.5; dG'0 -8.6 +/- 0.4 kcal/mol (eQuilibrator); MetaCyc ALDEHYDE-DEHYDROGENASE-NADORNOP+-RXN; also called ALDH; aldehyde:NAD(P)+ oxidoreductase
aldehyde dehydrogenase [NAD(P)+] (rxn36532): H2O + NADP + triacontanal => NADPH + 2 H+ + melissate. EC 1.2.1.5; dG'0 -8.6 +/- 0.4 kcal/mol (eQuilibrator); MetaCyc ALDEHYDE-DEHYDROGENASE-NADORNOP+-RXN; also called ALDH; aldehyde:NAD(P)+ oxidoreductase
aldehyde dehydrogenase [NAD(P)+] (rxn36533): H2O + NADP + 2 H+ + 21,24-triacontadienal => NADPH + melissate. EC 1.2.1.5; MetaCyc ALDEHYDE-DEHYDROGENASE-NADORNOP+-RXN; also called ALDH; aldehyde:NAD(P)+ oxidoreductase; not balanced as written (CI:-4)
aldehyde dehydrogenase [NAD(P)+] (rxn36534): H2O + NAD + 2 H+ + 21,24-triacontadienal => NADH + melissate. EC 1.2.1.5; MetaCyc ALDEHYDE-DEHYDROGENASE-NADORNOP+-RXN; also called ALDH; aldehyde:NAD(P)+ oxidoreductase; not balanced as written (CI:-4)
aldehyde dehydrogenase [NAD(P)+] (rxn36535): H2O + NADP + 5-triacontenal => NADPH + melissate. EC 1.2.1.5; dG'0 -10.6 +/- 0.5 kcal/mol (eQuilibrator); MetaCyc ALDEHYDE-DEHYDROGENASE-NADORNOP+-RXN; also called ALDH; aldehyde:NAD(P)+ oxidoreductase; not balanced as written (CI:-2)
aldehyde dehydrogenase [NAD(P)+] (rxn36536): H2O + NAD + 5-triacontenal => NADH + melissate. EC 1.2.1.5; dG'0 -10.6 +/- 0.5 kcal/mol (eQuilibrator); MetaCyc ALDEHYDE-DEHYDROGENASE-NADORNOP+-RXN; also called ALDH; aldehyde:NAD(P)+ oxidoreductase; not balanced as written (CI:-2)
aldehyde dehydrogenase [NAD(P)+] (rxn36537): H2O + NADP + 16-triacontenal => NADPH + melissate. EC 1.2.1.5; dG'0 -10.6 +/- 0.5 kcal/mol (eQuilibrator); MetaCyc ALDEHYDE-DEHYDROGENASE-NADORNOP+-RXN; also called ALDH; aldehyde:NAD(P)+ oxidoreductase; not balanced as written (CI:-2)
aldehyde dehydrogenase [NAD(P)+] (rxn36538): H2O + NAD + 16-triacontenal => NADH + melissate. EC 1.2.1.5; dG'0 -10.6 +/- 0.5 kcal/mol (eQuilibrator); MetaCyc ALDEHYDE-DEHYDROGENASE-NADORNOP+-RXN; also called ALDH; aldehyde:NAD(P)+ oxidoreductase; not balanced as written (CI:-2)
aldehyde dehydrogenase [NAD(P)+] (rxn36539): H2O + NADP + docosanal => NADPH + 2 H+ + Docosanoate. EC 1.2.1.5; dG'0 -8.6 +/- 0.4 kcal/mol (eQuilibrator); MetaCyc ALDEHYDE-DEHYDROGENASE-NADORNOP+-RXN; also called ALDH; aldehyde:NAD(P)+ oxidoreductase
aldehyde dehydrogenase [NAD(P)+] (rxn36540): H2O + NAD + docosanal => NADH + 2 H+ + Docosanoate. EC 1.2.1.5; dG'0 -8.6 +/- 0.4 kcal/mol (eQuilibrator); MetaCyc ALDEHYDE-DEHYDROGENASE-NADORNOP+-RXN, RXN-4142; also called ALDH; aldehyde:NAD(P)+ oxidoreductase
aldehyde dehydrogenase [NAD(P)+] (rxn36541): H2O + NADP + Dodecanal => NADPH + 2 H+ + ddca. EC 1.2.1.5; dG'0 -8.6 +/- 0.4 kcal/mol (eQuilibrator); MetaCyc ALDEHYDE-DEHYDROGENASE-NADORNOP+-RXN; Rhea 60724, 60725, 60726, 60727; also called ALDH; aldehyde:NAD(P)+ oxidoreductase
aldehyde dehydrogenase [NAD(P)+] (rxn36542): H2O + NADP + dotriacontanal => NADPH + 2 H+ + dotriacontanoate. EC 1.2.1.5; dG'0 -8.6 +/- 0.4 kcal/mol (eQuilibrator); MetaCyc ALDEHYDE-DEHYDROGENASE-NADORNOP+-RXN; also called ALDH; aldehyde:NAD(P)+ oxidoreductase
aldehyde dehydrogenase [NAD(P)+] (rxn36543): H2O + NAD + dotriacontanal => NADH + 2 H+ + dotriacontanoate. EC 1.2.1.5; dG'0 -8.6 +/- 0.4 kcal/mol (eQuilibrator); MetaCyc ALDEHYDE-DEHYDROGENASE-NADORNOP+-RXN, RXN-4142; also called ALDH; aldehyde:NAD(P)+ oxidoreductase
aldehyde dehydrogenase [NAD(P)+] (rxn36544): H2O + NADP + eicosanal <=> NADPH + 8 H+ + 8,11,14-Icosatrienoate. EC 1.2.1.5; MetaCyc ALDEHYDE-DEHYDROGENASE-NADORNOP+-RXN; also called ALDH; aldehyde:NAD(P)+ oxidoreductase; not balanced as written (CI:6)
aldehyde dehydrogenase [NAD(P)+] (rxn36545): H2O + NAD + eicosanal <=> NADH + 8 H+ + 8,11,14-Icosatrienoate. EC 1.2.1.5; MetaCyc ALDEHYDE-DEHYDROGENASE-NADORNOP+-RXN; also called ALDH; aldehyde:NAD(P)+ oxidoreductase; not balanced as written (CI:6)
aldehyde dehydrogenase [NAD(P)+] (rxn36546): H2O + NADP + eicosanal <=> NADPH + 10 H+ + eicosatetraenoate. EC 1.2.1.5; MetaCyc ALDEHYDE-DEHYDROGENASE-NADORNOP+-RXN; also called ALDH; aldehyde:NAD(P)+ oxidoreductase; not balanced as written (CI:8)
aldehyde dehydrogenase [NAD(P)+] (rxn36547): H2O + NAD + eicosanal <=> NADH + 10 H+ + eicosatetraenoate. EC 1.2.1.5; MetaCyc ALDEHYDE-DEHYDROGENASE-NADORNOP+-RXN; also called ALDH; aldehyde:NAD(P)+ oxidoreductase; not balanced as written (CI:8)
aldehyde dehydrogenase [NAD(P)+] (rxn36548): H2O + NADP + eicosanal <=> NADPH + 6 H+ + 11Z, 13Z-eicosadienoate. EC 1.2.1.5; MetaCyc ALDEHYDE-DEHYDROGENASE-NADORNOP+-RXN; also called ALDH; aldehyde:NAD(P)+ oxidoreductase; not balanced as written (CI:4)
aldehyde dehydrogenase [NAD(P)+] (rxn36549): H2O + NAD + eicosanal <=> NADH + 6 H+ + 11Z, 13Z-eicosadienoate. EC 1.2.1.5; MetaCyc ALDEHYDE-DEHYDROGENASE-NADORNOP+-RXN; also called ALDH; aldehyde:NAD(P)+ oxidoreductase; not balanced as written (CI:4)
aldehyde dehydrogenase [NAD(P)+] (rxn36550): H2O + NADP + eicosanal <=> NADPH + 6 H+ + 11E, 13E-eicosadienoate. EC 1.2.1.5; MetaCyc ALDEHYDE-DEHYDROGENASE-NADORNOP+-RXN; also called ALDH; aldehyde:NAD(P)+ oxidoreductase; not balanced as written (CI:4)
aldehyde dehydrogenase [NAD(P)+] (rxn36551): H2O + NAD + eicosanal <=> NADH + 6 H+ + 11E, 13E-eicosadienoate. EC 1.2.1.5; MetaCyc ALDEHYDE-DEHYDROGENASE-NADORNOP+-RXN; also called ALDH; aldehyde:NAD(P)+ oxidoreductase; not balanced as written (CI:4)
aldehyde dehydrogenase [NAD(P)+] (rxn36552): H2O + NADP + eicosanal <=> NADPH + 6 H+ + (11Z,13E)-eicosadienoate. EC 1.2.1.5; MetaCyc ALDEHYDE-DEHYDROGENASE-NADORNOP+-RXN; also called ALDH; aldehyde:NAD(P)+ oxidoreductase; not balanced as written (CI:4)
aldehyde dehydrogenase [NAD(P)+] (rxn36553): H2O + NAD + eicosanal <=> NADH + 6 H+ + (11Z,13E)-eicosadienoate. EC 1.2.1.5; MetaCyc ALDEHYDE-DEHYDROGENASE-NADORNOP+-RXN; also called ALDH; aldehyde:NAD(P)+ oxidoreductase; not balanced as written (CI:4)
aldehyde dehydrogenase [NAD(P)+] (rxn36554): H2O + NADP + eicosanal <=> NADPH + 6 H+ + (11E,13Z)-eicosadienoate. EC 1.2.1.5; MetaCyc ALDEHYDE-DEHYDROGENASE-NADORNOP+-RXN; also called ALDH; aldehyde:NAD(P)+ oxidoreductase; not balanced as written (CI:4)
aldehyde dehydrogenase [NAD(P)+] (rxn36555): H2O + NAD + eicosanal <=> NADH + 6 H+ + (11E,13Z)-eicosadienoate. EC 1.2.1.5; MetaCyc ALDEHYDE-DEHYDROGENASE-NADORNOP+-RXN; also called ALDH; aldehyde:NAD(P)+ oxidoreductase; not balanced as written (CI:4)
aldehyde dehydrogenase [NAD(P)+] (rxn36556): H2O + NADP + tetracosanal => NADPH + 2 H+ + tetracosanoate. EC 1.2.1.5; dG'0 -8.6 +/- 0.4 kcal/mol (eQuilibrator); MetaCyc ALDEHYDE-DEHYDROGENASE-NADORNOP+-RXN; also called ALDH; aldehyde:NAD(P)+ oxidoreductase
aldehyde dehydrogenase [NAD(P)+] (rxn36557): H2O + NAD + tetracosanal => NADH + 2 H+ + tetracosanoate. EC 1.2.1.5; dG'0 -8.6 +/- 0.4 kcal/mol (eQuilibrator); MetaCyc ALDEHYDE-DEHYDROGENASE-NADORNOP+-RXN, RXN-4142; also called ALDH; aldehyde:NAD(P)+ oxidoreductase
aldehyde dehydrogenase [NAD(P)+] (rxn36558): H2O + NADP + tetradecanal <=> NADPH + 6 H+ + 3,5-tetradecadienoate. EC 1.2.1.5; MetaCyc ALDEHYDE-DEHYDROGENASE-NADORNOP+-RXN; also called ALDH; aldehyde:NAD(P)+ oxidoreductase; not balanced as written (CI:4)
aldehyde dehydrogenase [NAD(P)+] (rxn36559): H2O + NAD + tetradecanal <=> NADH + 6 H+ + 3,5-tetradecadienoate. EC 1.2.1.5; MetaCyc ALDEHYDE-DEHYDROGENASE-NADORNOP+-RXN; also called ALDH; aldehyde:NAD(P)+ oxidoreductase; not balanced as written (CI:4)
aldehyde dehydrogenase [NAD(P)+] (rxn36560): H2O + NADP + tetratriacontanal => NADPH + 2 H+ + geddate. EC 1.2.1.5; dG'0 -8.6 +/- 0.4 kcal/mol (eQuilibrator); MetaCyc ALDEHYDE-DEHYDROGENASE-NADORNOP+-RXN; also called ALDH; aldehyde:NAD(P)+ oxidoreductase
aldehyde dehydrogenase [NAD(P)+] (rxn36561): H2O + NAD + tetratriacontanal => NADH + 2 H+ + geddate. EC 1.2.1.5; dG'0 -8.6 +/- 0.4 kcal/mol (eQuilibrator); MetaCyc ALDEHYDE-DEHYDROGENASE-NADORNOP+-RXN, RXN-4142; also called ALDH; aldehyde:NAD(P)+ oxidoreductase
aldehyde dehydrogenase [NAD(P)+] (rxn36562): H2O + NADP + 18 H+ + bixin aldehyde => NADPH + 2-Hydroxytetracosanoic acid. EC 1.2.1.5; MetaCyc ALDEHYDE-DEHYDROGENASE-NADORNOP+-RXN; also called ALDH; aldehyde:NAD(P)+ oxidoreductase; not balanced as written (CI:-20)
aldehyde dehydrogenase [NAD(P)+] (rxn36563): H2O + NAD + 18 H+ + bixin aldehyde => NADH + 2-Hydroxytetracosanoic acid. EC 1.2.1.5; MetaCyc ALDEHYDE-DEHYDROGENASE-NADORNOP+-RXN; also called ALDH; aldehyde:NAD(P)+ oxidoreductase; not balanced as written (CI:-20)
aldehyde dehydrogenase [NAD(P)+] (rxn36564): NADPH + 8,11,14-Icosatrienoate => H2O + NADP + 2 H+ + Abietal. EC 1.2.1.5; MetaCyc ALDEHYDE-DEHYDROGENASE-NADORNOP+-RXN; also called ALDH; aldehyde:NAD(P)+ oxidoreductase; not balanced as written (CI:-4)
aldehyde dehydrogenase [NAD(P)+] (rxn36565): NADH + 8,11,14-Icosatrienoate => H2O + NAD + 2 H+ + Abietal. EC 1.2.1.5; MetaCyc ALDEHYDE-DEHYDROGENASE-NADORNOP+-RXN; also called ALDH; aldehyde:NAD(P)+ oxidoreductase; not balanced as written (CI:-4)
aldehyde dehydrogenase [NAD(P)+] (rxn36566): NADPH + 8,11,14-Icosatrienoate => H2O + NADP + 2 H+ + levopimaradienal. EC 1.2.1.5; MetaCyc ALDEHYDE-DEHYDROGENASE-NADORNOP+-RXN; also called ALDH; aldehyde:NAD(P)+ oxidoreductase; not balanced as written (CI:-4)
aldehyde dehydrogenase [NAD(P)+] (rxn36567): NADH + 8,11,14-Icosatrienoate => H2O + NAD + 2 H+ + levopimaradienal. EC 1.2.1.5; MetaCyc ALDEHYDE-DEHYDROGENASE-NADORNOP+-RXN; also called ALDH; aldehyde:NAD(P)+ oxidoreductase; not balanced as written (CI:-4)
aldehyde dehydrogenase [NAD(P)+] (rxn36568): NADPH + 8,11,14-Icosatrienoate => H2O + NADP + 2 H+ + neoabietadienal. EC 1.2.1.5; MetaCyc ALDEHYDE-DEHYDROGENASE-NADORNOP+-RXN; also called ALDH; aldehyde:NAD(P)+ oxidoreductase; not balanced as written (CI:-4)
aldehyde dehydrogenase [NAD(P)+] (rxn36569): NADH + 8,11,14-Icosatrienoate => H2O + NAD + 2 H+ + neoabietadienal. EC 1.2.1.5; MetaCyc ALDEHYDE-DEHYDROGENASE-NADORNOP+-RXN; also called ALDH; aldehyde:NAD(P)+ oxidoreductase; not balanced as written (CI:-4)
aldehyde dehydrogenase [NAD(P)+] (rxn36570): NADPH + 8,11,14-Icosatrienoate => H2O + NADP + 2 H+ + Palustradienal. EC 1.2.1.5; MetaCyc ALDEHYDE-DEHYDROGENASE-NADORNOP+-RXN; also called ALDH; aldehyde:NAD(P)+ oxidoreductase; not balanced as written (CI:-4)
aldehyde dehydrogenase [NAD(P)+] (rxn36571): NADH + 8,11,14-Icosatrienoate => H2O + NAD + 2 H+ + Palustradienal. EC 1.2.1.5; MetaCyc ALDEHYDE-DEHYDROGENASE-NADORNOP+-RXN; also called ALDH; aldehyde:NAD(P)+ oxidoreductase; not balanced as written (CI:-4)
aldehyde dehydrogenase [NAD(P)+] (rxn36572): NADPH + 8,11,14-Icosatrienoate => H2O + NADP + 4 H+ + dehydroabietadienal. EC 1.2.1.5; MetaCyc ALDEHYDE-DEHYDROGENASE-NADORNOP+-RXN; also called ALDH; aldehyde:NAD(P)+ oxidoreductase; not balanced as written (CI:-6)
aldehyde dehydrogenase [NAD(P)+] (rxn36573): NADH + 8,11,14-Icosatrienoate => H2O + NAD + 4 H+ + dehydroabietadienal. EC 1.2.1.5; MetaCyc ALDEHYDE-DEHYDROGENASE-NADORNOP+-RXN; also called ALDH; aldehyde:NAD(P)+ oxidoreductase; not balanced as written (CI:-6)
aldehyde dehydrogenase [NAD(P)+] (rxn36574): NADPH + 8,11,14-Icosatrienoate => H2O + NADP + 2 H+ + Isopimaradienal. EC 1.2.1.5; MetaCyc ALDEHYDE-DEHYDROGENASE-NADORNOP+-RXN; also called ALDH; aldehyde:NAD(P)+ oxidoreductase; not balanced as written (CI:-4)
aldehyde dehydrogenase [NAD(P)+] (rxn36575): NADH + 8,11,14-Icosatrienoate => H2O + NAD + 2 H+ + Isopimaradienal. EC 1.2.1.5; MetaCyc ALDEHYDE-DEHYDROGENASE-NADORNOP+-RXN; also called ALDH; aldehyde:NAD(P)+ oxidoreductase; not balanced as written (CI:-4)
aldehyde dehydrogenase [NAD(P)+] (rxn36576): NADPH + eicosatetraenoate => H2O + NADP + Abietal. EC 1.2.1.5; MetaCyc ALDEHYDE-DEHYDROGENASE-NADORNOP+-RXN; also called ALDH; aldehyde:NAD(P)+ oxidoreductase; not balanced as written (CI:-2)
aldehyde dehydrogenase [NAD(P)+] (rxn36577): NADH + eicosatetraenoate => H2O + NAD + Abietal. EC 1.2.1.5; MetaCyc ALDEHYDE-DEHYDROGENASE-NADORNOP+-RXN; also called ALDH; aldehyde:NAD(P)+ oxidoreductase; not balanced as written (CI:-2)
aldehyde dehydrogenase [NAD(P)+] (rxn36578): NADPH + eicosatetraenoate => H2O + NADP + levopimaradienal. EC 1.2.1.5; MetaCyc ALDEHYDE-DEHYDROGENASE-NADORNOP+-RXN; also called ALDH; aldehyde:NAD(P)+ oxidoreductase; not balanced as written (CI:-2)
aldehyde dehydrogenase [NAD(P)+] (rxn36579): NADH + eicosatetraenoate => H2O + NAD + levopimaradienal. EC 1.2.1.5; MetaCyc ALDEHYDE-DEHYDROGENASE-NADORNOP+-RXN; also called ALDH; aldehyde:NAD(P)+ oxidoreductase; not balanced as written (CI:-2)
aldehyde dehydrogenase [NAD(P)+] (rxn36580): NADPH + eicosatetraenoate => H2O + NADP + neoabietadienal. EC 1.2.1.5; MetaCyc ALDEHYDE-DEHYDROGENASE-NADORNOP+-RXN; also called ALDH; aldehyde:NAD(P)+ oxidoreductase; not balanced as written (CI:-2)
aldehyde dehydrogenase [NAD(P)+] (rxn36581): NADH + eicosatetraenoate => H2O + NAD + neoabietadienal. EC 1.2.1.5; MetaCyc ALDEHYDE-DEHYDROGENASE-NADORNOP+-RXN; also called ALDH; aldehyde:NAD(P)+ oxidoreductase; not balanced as written (CI:-2)
aldehyde dehydrogenase [NAD(P)+] (rxn36582): NADPH + eicosatetraenoate => H2O + NADP + Palustradienal. EC 1.2.1.5; MetaCyc ALDEHYDE-DEHYDROGENASE-NADORNOP+-RXN; also called ALDH; aldehyde:NAD(P)+ oxidoreductase; not balanced as written (CI:-2)
aldehyde dehydrogenase [NAD(P)+] (rxn36583): NADH + eicosatetraenoate => H2O + NAD + Palustradienal. EC 1.2.1.5; MetaCyc ALDEHYDE-DEHYDROGENASE-NADORNOP+-RXN; also called ALDH; aldehyde:NAD(P)+ oxidoreductase; not balanced as written (CI:-2)
aldehyde dehydrogenase [NAD(P)+] (rxn36584): NADPH + eicosatetraenoate => H2O + NADP + 2 H+ + dehydroabietadienal. EC 1.2.1.5; MetaCyc ALDEHYDE-DEHYDROGENASE-NADORNOP+-RXN; also called ALDH; aldehyde:NAD(P)+ oxidoreductase; not balanced as written (CI:-4)
aldehyde dehydrogenase [NAD(P)+] (rxn36585): NADH + eicosatetraenoate => H2O + NAD + 2 H+ + dehydroabietadienal. EC 1.2.1.5; MetaCyc ALDEHYDE-DEHYDROGENASE-NADORNOP+-RXN; also called ALDH; aldehyde:NAD(P)+ oxidoreductase; not balanced as written (CI:-4)
aldehyde dehydrogenase [NAD(P)+] (rxn36586): NADPH + eicosatetraenoate => H2O + NADP + Isopimaradienal. EC 1.2.1.5; MetaCyc ALDEHYDE-DEHYDROGENASE-NADORNOP+-RXN; also called ALDH; aldehyde:NAD(P)+ oxidoreductase; not balanced as written (CI:-2)
aldehyde dehydrogenase [NAD(P)+] (rxn36587): NADH + eicosatetraenoate => H2O + NAD + Isopimaradienal. EC 1.2.1.5; MetaCyc ALDEHYDE-DEHYDROGENASE-NADORNOP+-RXN; also called ALDH; aldehyde:NAD(P)+ oxidoreductase; not balanced as written (CI:-2)
aldehyde dehydrogenase [NAD(P)+] (rxn36588): H2O + NADP + nonanal => NADPH + 2 H+ + Nonanoate. EC 1.2.1.5; dG'0 -8.6 +/- 0.4 kcal/mol (eQuilibrator); MetaCyc ALDEHYDE-DEHYDROGENASE-NADORNOP+-RXN; also called ALDH; aldehyde:NAD(P)+ oxidoreductase
aldehyde dehydrogenase [NAD(P)+] (rxn36589): H2O + NADP + (3Z)-nonenal => NADPH + Nonanoate. EC 1.2.1.5; dG'0 -10.6 +/- 0.5 kcal/mol (eQuilibrator); MetaCyc ALDEHYDE-DEHYDROGENASE-NADORNOP+-RXN; also called ALDH; aldehyde:NAD(P)+ oxidoreductase; not balanced as written (CI:-2)
aldehyde dehydrogenase [NAD(P)+] (rxn36590): H2O + NAD + (3Z)-nonenal => NADH + Nonanoate. EC 1.2.1.5; dG'0 -10.6 +/- 0.5 kcal/mol (eQuilibrator); MetaCyc ALDEHYDE-DEHYDROGENASE-NADORNOP+-RXN; also called ALDH; aldehyde:NAD(P)+ oxidoreductase; not balanced as written (CI:-2)
aldehyde dehydrogenase [NAD(P)+] (rxn36591): H2O + NADP + 2 H+ + 3,6-Nonadienal => NADPH + Nonanoate. EC 1.2.1.5; MetaCyc ALDEHYDE-DEHYDROGENASE-NADORNOP+-RXN; also called ALDH; aldehyde:NAD(P)+ oxidoreductase; not balanced as written (CI:-4)
aldehyde dehydrogenase [NAD(P)+] (rxn36592): H2O + NAD + 2 H+ + 3,6-Nonadienal => NADH + Nonanoate. EC 1.2.1.5; MetaCyc ALDEHYDE-DEHYDROGENASE-NADORNOP+-RXN; also called ALDH; aldehyde:NAD(P)+ oxidoreductase; not balanced as written (CI:-4)
aldehyde dehydrogenase [NAD(P)+] (rxn36593): NADPH + 11Z, 13Z-eicosadienoate => H2O + NADP + 4 H+ + Abietal. EC 1.2.1.5; MetaCyc ALDEHYDE-DEHYDROGENASE-NADORNOP+-RXN; also called ALDH; aldehyde:NAD(P)+ oxidoreductase; not balanced as written (CI:-6)
aldehyde dehydrogenase [NAD(P)+] (rxn36594): NADH + 11Z, 13Z-eicosadienoate => H2O + NAD + 4 H+ + Abietal. EC 1.2.1.5; MetaCyc ALDEHYDE-DEHYDROGENASE-NADORNOP+-RXN; also called ALDH; aldehyde:NAD(P)+ oxidoreductase; not balanced as written (CI:-6)
aldehyde dehydrogenase [NAD(P)+] (rxn36595): NADPH + 11E, 13E-eicosadienoate => H2O + NADP + 4 H+ + Abietal. EC 1.2.1.5; MetaCyc ALDEHYDE-DEHYDROGENASE-NADORNOP+-RXN; also called ALDH; aldehyde:NAD(P)+ oxidoreductase; not balanced as written (CI:-6)
aldehyde dehydrogenase [NAD(P)+] (rxn36596): NADH + 11E, 13E-eicosadienoate => H2O + NAD + 4 H+ + Abietal. EC 1.2.1.5; MetaCyc ALDEHYDE-DEHYDROGENASE-NADORNOP+-RXN; also called ALDH; aldehyde:NAD(P)+ oxidoreductase; not balanced as written (CI:-6)
aldehyde dehydrogenase [NAD(P)+] (rxn36597): NADPH + (11Z,13E)-eicosadienoate => H2O + NADP + 4 H+ + Abietal. EC 1.2.1.5; MetaCyc ALDEHYDE-DEHYDROGENASE-NADORNOP+-RXN; also called ALDH; aldehyde:NAD(P)+ oxidoreductase; not balanced as written (CI:-6)
aldehyde dehydrogenase [NAD(P)+] (rxn36598): NADH + (11Z,13E)-eicosadienoate => H2O + NAD + 4 H+ + Abietal. EC 1.2.1.5; MetaCyc ALDEHYDE-DEHYDROGENASE-NADORNOP+-RXN; also called ALDH; aldehyde:NAD(P)+ oxidoreductase; not balanced as written (CI:-6)
aldehyde dehydrogenase [NAD(P)+] (rxn36599): NADPH + (11E,13Z)-eicosadienoate => H2O + NADP + 4 H+ + Abietal. EC 1.2.1.5; MetaCyc ALDEHYDE-DEHYDROGENASE-NADORNOP+-RXN; also called ALDH; aldehyde:NAD(P)+ oxidoreductase; not balanced as written (CI:-6)
aldehyde dehydrogenase [NAD(P)+] (rxn36600): NADH + (11E,13Z)-eicosadienoate => H2O + NAD + 4 H+ + Abietal. EC 1.2.1.5; MetaCyc ALDEHYDE-DEHYDROGENASE-NADORNOP+-RXN; also called ALDH; aldehyde:NAD(P)+ oxidoreductase; not balanced as written (CI:-6)